Pathway figure: Signal pathways related with androgen synthesis in polycystic ovary syndrome (PCOS)
Paper: The role of androgen and its related signals in PCOS. Wenting Ye, et al. J Cell Mol Med. 2021 Feb;25(4):1825-1837. PMC7882969, F2
Possible Homo sapiens genes, matched automatically to the figure's text: WNT4, INSR, GSK3B, APC, CTNNB1, AR, STAR, CYP11A1, CYP17A1, HSD3B2

Caption: The signal pathways related with androgen synthesis in polycystic ovary syndrome (PCOS). The GPCR (G protein‐coupled receptor)/cAMP (adenylate cyclase)/PKA (protein kinase A) pathway is a classic signal pathway in regulating androgen synthesis in theca cells. Activation of PI3K (phosphatidylinositol 3‐kinase)/AKT (protein kinase B) signal and inhibition of MAPK (mitogen‐activated protein kinase) and Wnt signals are involved in androgen synthesis. In addition, cAMP can cross‐talk with PI3K/AKT and MAPK signals. Interaction between androgen receptor (AR) and PI3K/AKT signaling also affects androgen synthesis
